MNXR197764: phosphatidyl-N-methylethanolamine N-methyltransferase

Reaction: S-adenosyl-L-homocysteine (MNXM1102167) + phosphatidylcholine(1+) (MNXM726687) = (S)-S-adenosyl-L-methionine (MNXM1363766) + phosphatidyl-N,N-dimethylethanolamine (MNXM739987)
Mass and charge balanced.
Compounds:
- S-adenosyl-L-homocysteine (MNXM1102167; chebi:57856), C14H20N6O5S, charge 0, SMILES NC1=NC=NC2=C1N=CN2[C@@H]1O[C@H](CSCC[C@H]([NH3+])C(=O)[O-])[C@@H](O)[C@H]1O
- phosphatidylcholine(1+) (MNXM726687; chebi:49183), C10H19NO8P*2, charge 1, SMILES [*]C(=O)OCC(COP(=O)(O)OCC[N+](C)(C)C)OC([*])=O
- (S)-S-adenosyl-L-methionine (MNXM1363766; chebi:142094), C15H23N6O5S, charge 1, SMILES C[S@@+](CC[C@H]([NH3+])C(=O)[O-])C[C@H]1O[C@@H](N2C=NC3=C2N=CN=C3N)[C@H](O)[C@@H]1O
- phosphatidyl-N,N-dimethylethanolamine (MNXM739987; chebi:17152), C9H16NO8P*2, charge 0, SMILES [*]C(=O)OCC(COP(=O)(O)OCCN(C)C)OC([*])=O
EC numbers: 2.1.1.71 (phosphatidyl-N-methylethanolamine N-methyltransferase)

The same reaction in each source database:
- SABIO-RK 1534: S-Adenosyl-L-methionine + Phosphatidyl-N-dimethylethanolamine = S-Adenosyl-L-homocysteine + Phosphatidylcholine
